Organism: Populus alba (White poplar)

Member: Isoprene synthase, chloroplastic, gene ISPS, UniProt Q50L36, EC 4.2.3.27
  dimethylallyl diphosphate => isoprene + diphosphate [RHEA:13369] PMID:15848197
  Cofactors: Mg(2+)
  Location: Plastid, chloroplast
  Function: Lyase that catalyzes the formation of isoprene from dimethylallyl diphosphate, but not from isopentenyl diphosphate or geranyl diphosphate.
  Evidence for the pathway: experimental (PMID:15848197)

Pathway: Terpene metabolism in Populus alba (White poplar).
